# Bordetella petrii infection
KEGG disease H01066
Category: Bacterial infectious disease

Bordetella petrii is one of the members of the genus Bordetella, that includes human pathogen B. pertussis. Unlike other members of Bordetella, B. petrii is an environmental species but sometimes can infect immunocompetent humans.

[Pathogens]
* Bordetella petrii

[Classification]
* Genome-based classification of infectious diseases > Bacterial infections > Infections caused by beta proteobacteria

[Cross-references]
* MeSH: D001885

[References]
* Le Coustumier A et al. Bordetella petrii infection with long-lasting persistence in human. Emerg Infect Dis 17:612-8 (2011) doi:10.3201/eid1704.101480
* Stark D et al. Bordetella petrii from a clinical sample in Australia: isolation and molecular identification. J Med Microbiol 56:435-7 (2007) doi:10.1099/jmm.0.46976-0
* Gross R et al. The missing link: Bordetella petrii is endowed with both the metabolic versatility of environmental bacteria and virulence traits of pathogenic Bordetellae. BMC Genomics 9:449 (2008) doi:10.1186/1471-2164-9-449
* Mattoo S and Cherry JD. Molecular pathogenesis, epidemiology, and clinical manifestations of respiratory infections due to Bordetella pertussis and other Bordetella subspecies. Clin Microbiol Rev 18:326-82 (2005) doi:10.1128/CMR.18.2.326-382.2005
